expression of antimicrobial peptide ( Drosophila Toll-like receptor signaling )

Organism: Drosophila melanogaster
Source: INOH (Pathway Commons 12) P49

Evidence (PubMed): 12614458, 10409696

Steps, following the curated links (steps without a link are placed after those that make their inputs):

1. Binding
Reaction: DIF:Dorsal [nucleus] + Antimicrobial peptide gene [chromatin] -> Dorsal:Antimicrobial peptide gene {form 2} [nucleus]
Where:
  DIF:Dorsal = complex of Dorsal (dl), DIF
  Antimicrobial peptide gene = complex of NF-kappaB binding sequence (IGS_0000010) (DNA), coding region (IGS_0000077) (DNA)
  Dorsal:Antimicrobial peptide gene {form 2} = complex of DIF:Dorsal, Antimicrobial peptide gene
Evidence (PubMed): 12614458, 10409696
Next: step 2

2. Transcription
Template: coding region (IGS_0000077) (DNA) [chromatin]
Product: mRNA (IGS_0000040) [nucleus]
Evidence (PubMed): 12614458, 10409696, 12495727

3. Translation
Template: mRNA (IGS_0000040)
Product: antimicrobial protein
Location: cytosol
Where:
  antimicrobial protein: any of IMR_0001823, IMR_0001819
Evidence (PubMed): 12614458, 10409696, 12495727

Members (2): Dif, dl
Homo sapiens genes: IGS_0000010, IGS_0000040, IGS_0000077, IMR_0001819, IMR_0001823